microRNA: hsa-miR-6514-5p
Species: Homo sapiens
Database: miRTarBase
Content: experimentally tested microRNA to target interactions; genes are those of the organism named

Weak evidence from HITS-CLIP, PMID 19536157 (2):
- GLUL (glutamate-ammonia ligase)
- SPTLC3 (serine palmitoyltransferase long chain base subunit 3)

Weak evidence from HITS-CLIP, PMID 21572407 (3):
- ORAI2 (ORAI calcium release-activated calcium modulator 2)
- RFK (riboflavin kinase)
- RRP7A (ribosomal RNA processing 7 homolog A)

Weak evidence from HITS-CLIP, PMID 22927820 (2):
GJD2, ACOT9

Weak evidence from HITS-CLIP, PMID 23313552 (4):
BCL2L15, PER2, PTPDC1, ZFP91

Weak evidence from HITS-CLIP, PMID 23824327 (44):
- ADAMTS4 (ADAM metallopeptidase with thrombospondin type 1 motif 4)
- ANKRD9 (ankyrin repeat domain 9)
- C1orf50 (chromosome 1 open reading frame 50)
- C2orf15 (chromosome 2 open reading frame 15)
- CCR6 (C-C motif chemokine receptor 6)
- CD180 (CD180 molecule)
- DCTN6 (dynactin subunit 6)
- DIS3 (DIS3 exosome endoribonuclease and 3'-5' exoribonuclease)
- ELP2 (elongator acetyltransferase complex subunit 2)
- EMC3 (ER membrane protein complex subunit 3)
- ENTPD1 (ectonucleoside triphosphate diphosphohydrolase 1)
- FGD6 (FYVE, RhoGEF and PH domain containing 6)
- FSD2 (fibronectin type III and SPRY domain containing 2)
- GALNT6 (polypeptide N-acetylgalactosaminyltransferase 6)
- GARIN1A (golgi associated RAB2 interactor 1A)
- GPR155 (G protein-coupled receptor 155)
- GTF2H5 (general transcription factor IIH subunit 5)
- HYCC2 (hyccin PI4KA lipid kinase complex subunit 2)
- HYPK (huntingtin interacting protein K)
- IKZF3 (IKAROS family zinc finger 3)
- IL10RB (interleukin 10 receptor subunit beta)
- JPH2 (junctophilin 2)
- KIAA0930 (KIAA0930)
- LRAT (lecithin retinol acyltransferase)
- LRRC2 (leucine rich repeat containing 2)
- MAP1LC3B (microtubule associated protein 1 light chain 3 beta)
- MYCBP (MYC binding protein)
- NUBPL (NUBP iron-sulfur cluster assembly factor, mitochondrial)
- NUDT3 (nudix hydrolase 3)
- OCIAD2 (OCIA domain containing 2)
- PRR23A (proline rich 23A)
- RUNDC1 (RUN domain containing 1)
- SCN2B (sodium voltage-gated channel beta subunit 2)
- SEMA7A (semaphorin 7A (JohnMiltonHagen blood group))
- SKAP2 (src kinase associated phosphoprotein 2)
- SLC25A16 (solute carrier family 25 member 16)
- SLC25A33 (solute carrier family 25 member 33)
- SLC35F6 (solute carrier family 35 member F6)
- THAP1 (THAP domain containing 1)
- UBE2V2 (ubiquitin conjugating enzyme E2 V2)
- ZNF429 (zinc finger protein 429)
- ZNF440 (zinc finger protein 440)
- ZNF573 (zinc finger protein 573)
- ZNF675 (zinc finger protein 675)

Weak evidence from HITS-CLIP, PMID 24906430 (1):
ANG

Weak evidence from HITS-CLIP, PMID 27418678 (37):
ANKS4B, ARFGEF3, ATAD3C, ATP5PB, CALCOCO2, CERS4, CLDN19, DNAL1, ELMOD1, EPB42, FFAR2, GLB1L, GMEB1, HOOK3, HSPA4L, LPIN1, MAGT1, MCOLN2, NFKBIB, OSTF1, PIGM, POLR3A, PRELID2, RAB3IP, RAB40B,
RNF125, SLITRK3, SNX2, SWSAP1, TECPR1, ZBTB37, ZBTB8A, ZC2HC1C, ZNF426, ZNF431, ZNF708, ZNF878

Weak evidence from HITS-CLIP, PMID 28735896 (1):
- HSF2 (heat shock transcription factor 2)

Weak evidence from PAR-CLIP, PMID 20371350 (4):
- ERCC8 (ERCC excision repair 8, CSA ubiquitin ligase complex subunit)
- IRF2BP2 (interferon regulatory factor 2 binding protein 2)
- PEG10 (paternally expressed 10)
- PKNOX1 (PBX/knotted 1 homeobox 1)

Weak evidence from PAR-CLIP, PMID 21572407 (7):
CGAS, SIX4, ZC3H4, ZFP82, SRPRA, MAF, SLC35E3

Weak evidence from PAR-CLIP, PMID 22012620 (5):
TM4SF5 TCN2 ZNF485 ZNF695 KY

Weak evidence from PAR-CLIP, PMID 22100165 (1):
CAPZA1

Weak evidence from PAR-CLIP, PMID 23446348 (8):
- ABCA6 (ATP binding cassette subfamily A member 6)
- BACH1 (BTB domain and CNC homolog 1)
- CCNT1 (cyclin T1)
- RAB5B (RAB5B, member RAS oncogene family)
- RUNX1T1 (RUNX1 partner transcriptional co-repressor 1)
- SLC2A3 (solute carrier family 2 member 3)
- TRAF3IP2 (TRAF3 interacting protein 2)
- ZNF12 (zinc finger protein 12)

Weak evidence from PAR-CLIP, PMID 23592263 (14):
ATG2A, C19orf53, EFTUD2, FBXO21, FOXK2, GNPNAT1, HECTD1, LRP3, NAA40, SRSF1, SUMO1, YARS1, ZBTB39, ZNF689

Weak evidence from PAR-CLIP, PMID 24398324 (2):
- DNAJB9 (DnaJ heat shock protein family (Hsp40) member B9)
- PSMD7 (proteasome 26S subunit, non-ATPase 7)

Weak evidence from PAR-CLIP, PMID 26701625 (5):
- CIAO1 (cytosolic iron-sulfur assembly component 1)
- MLF2 (myeloid leukemia factor 2)
- NFE2L1 (NFE2 like bZIP transcription factor 1)
- NIPA2 (NIPA magnesium transporter 2)
- SH3GL1 (SH3 domain containing GRB2 like 1, endophilin A2)

Weak evidence from PAR-CLIP, PMID 27292025 (6):
- DNAJB4 (DnaJ heat shock protein family (Hsp40) member B4)
- ZNF805 (zinc finger protein 805)
- POFUT4 (protein O-fucosyltransferase 4)
- APOBEC4 (apolipoprotein B mRNA editing enzyme catalytic polypeptide like 4)
- ZNF347 (zinc finger protein 347)
- HEATR5A (HEAT repeat containing 5A)
